1,6-Anhydro-N-acetyl-beta-muramate (cpd21015) in ModelSEED biochemistry

formula C11H16NO7, charge -1, mass 275.0; SMILES CC(=O)N[C@H]1[C@@H]2OC[C@@H](O2)[C@@H](O)[C@@H]1O[C@H](C)C(=O)[O-]; InChIKey ZFEGYUMHFZOYIY-YVNCZSHWSA-M

Synonyms: (2R)-2-{[(1R,2S,3R,4R,5R)-4-acetamido-2-hydroxy-6,8-dioxabicyclo[3.2.1]oct-3-yl]oxy}propanoate; 1,6-anhMurNAc; 1,6-anhydro-N-acetyl-beta-D-muramate

KEGG C19769; MetaCyc CPD0-882; ChEBI 58690

Formed in:
- H2O + N-acetyl-beta-D-glucosamine(anhydrous)-N-acetylmuramate => N-Acetyl-beta-D-glucosamine + 1,6-Anhydro-N-acetyl-beta-muramate (rxn26149, EC 3.2.1.52)
- 1,6-Anhydro-N-acetyl-beta-muramate [inside] <=> 1,6-Anhydro-N-acetyl-beta-muramate [outside] (rxn49908)
- H2O + N-acetyl-beta-D-glucosamine(anhydrous)-N-acetylmuramate => N-Acetyl-D-glucosamine + 1,6-Anhydro-N-acetyl-beta-muramate (rxn58462)
Consumed in:
- H2O + ATP + 1,6-Anhydro-N-acetyl-beta-muramate <=> ADP + H+ + N-Acetyl-beta-muramate 6-phosphate (rxn16484, EC 2.7.1.170)
- H2O + ATP + 1,6-Anhydro-N-acetyl-beta-muramate <=> ADP + H+ + MurNAc 6-phosphate (rxn49651)